Pathway figure: Metabolic pathway of pentobarbital
Paper: Metabolic-Hydroxy and Carboxy Functionalization of Alkyl Moieties in Drug Molecules: Prediction of Structure Influence and Pharmacologic Activity. Babiker M. El-Haj, et al. Molecules. 2020 Apr;25(8):1937. PMC7222001, F15
